Propidium
Homo sapiens, Comparative Toxicogenomics Database, MeSH D011419

Propidium results in decreased expression of protein:
- CCL2, CCL3, CCL4, CCL5, CXCL8, VEGFA (PMID 20116850)

Propidium results in decreased activity of protein:
- ACHE (PMID 25522658)
- BCHE (PMID 31173753)

Propidium results in decreased expression of protein modified form:
- IL6R (PMID 20116850)

Effects on cell and tissue processes:
- [Cisplatin affects import into cell] which results in increased import of Propidium, in Intestine, Large, Cell Line, Tumor (PMID 31255669)
- isoliensinine promotes the reaction [[Cisplatin affects import into cell] which results in increased import of Propidium], in Intestine, Large, Cell Line, Tumor (PMID 31255669)
- neferine promotes the reaction [[Cisplatin affects import into cell] which results in increased import of Propidium], in Intestine, Large, Cell Line, Tumor (PMID 31255669)
- [epinecidin-1, Epinephelus coioides results in increased necrotic cell death] which results in increased uptake of Propidium, in Astrocytes, Cell Line, Tumor, Cell Nucleus (PMID 31758921)
